signal-regulatory protein delta
KEGG ortholog K16827
Symbol: SIRPD

Functional classification:
KEGG Orthology (KO) > Not Included in Pathway or Brite > Unclassified: signaling and cellular processes > Signaling proteins

Genes in model organisms:
Homo sapiens (human): SIRPD

References:
van Beek EM et al. Signal regulatory proteins in the immune system. J Immunol 175:7781-7 (2005) PMID:16339510
